Organism: Arabidopsis thaliana
Source: ATRM (Arabidopsis Transcriptional Regulatory Map)

Activated targets (2):
- ABI5 (AT2G36270), Basic-leucine zipper (bZIP) transcription factor family protein: PMID 19622176
- ABI3 (AT3G24650), AP2/B3-like transcriptional factor family protein: PMID 19622176

Repressed targets (2):
- GEA6 (AT2G40170), Stress induced protein: PMID 19622176
- EM1 (AT3G51810), Stress induced protein: PMID 19622176

Regulon: WRKY2 regulon
Regulator gene: AT5G56270, WRKY DNA-binding protein 2
